Text mining of the figure suggests these Homo sapiens genes: IFNG, JAK2, FANCC, MAK, CRK

Caption: IFN-gamma signaling pathway. The IFN-γ signaling pathway is one of the top canonical pathways enriched (p-value 0.0001, FDR 0.005) in the VL-blood profile. Histograms of down-regulated genes from VL-blood (circled in black) are demonstrated in the map. The height of the histograms corresponds to the relative expression value for a particular gene/protein. Objects and interactions as well as direction of regulation are described in the legend
Paper: Vitiligo blood transcriptomics provides new insights into disease mechanisms and identifies potential novel therapeutic targets. Rama Dey-Rao, et al. BMC Genomics. 2017;18:109. PMC5273810, F4
Pathway figure: IFN-gamma signaling pathway
